Pathway figure: Synthetic pathway for the preparation of the phosphoramidite derivatives of endcaps 8 and 14.Reagents and conditions: iii
Paper: Synthesis and evaluation of new spacers for use as dsDNA endcaps. Pei-Sze Ng, et al. Bioconjug Chem. ;21(8):1545-1553. PMC2933660, SF2

Caption: Synthetic pathway for the preparation of the phosphoramidite derivatives of endcaps 8 and 14.Reagents and conditions: iii. DMTrCl, pyridine; v. tBuMe2SiCl, N,N-dimethylaminopyridine (DMAP), Et3N; vi. diglycolyl chloride, Et3N; vii. HCl, EtOH; viii. 2-cyanoethyl-N, N, N′, N′-tetraisopropylphosphorodiamidite, tetrazole.
